MNXR173437: Mannitol:oxygen oxidoreductase (cyclizing)

Reaction: D-mannitol (MNXM1104590) + O2 (MNXM735438) = alpha-D-mannopyranose (MNXM1364106) + H2O2 (MNXM732620)
Mass and charge balanced.
Compounds:
- D-mannitol (MNXM1104590; chebi:16899), C6H14O6, charge 0, SMILES OC[C@@H](O)[C@@H](O)[C@H](O)[C@H](O)CO
- O2 (MNXM735438; chebi:15379), O2, charge 0, SMILES O=O
- alpha-D-mannopyranose (MNXM1364106; chebi:28729), C6H12O6, charge 0, SMILES OC[C@H]1O[C@H](O)[C@@H](O)[C@@H](O)[C@@H]1O
- H2O2 (MNXM732620; chebi:16240), H2O2, charge 0, SMILES [H]OO[H]
EC numbers: 1.1.3.40 (D-mannitol oxidase)

The same reaction in each source database:
- ModelSEED rxn15547 (Mannitol:oxygen oxidoreductase (cyclizing); R05698): O2 + D-Mannitol = H2O2 + alpha-D-Mannose
